# hsa-miR-548ah-3p

Organism: Mus musculus
Source: miRTarBase
Content: experimentally tested microRNA to target interactions; genes are those of the organism named

Weak evidence from HITS-CLIP聽, PMID 24038734 (1):
- H6pd (hexose-6-phosphate dehydrogenase (glucose 1-dehydrogenase))
